Operon: cdaR
Species: Escherichia coli K-12 MG1655
Database: RegulonDB 14.5
Location: 182463-183620, forward strand
Promoter sequences: the transcription start is the capital letter

Genes in order:
1. cdaR (b0162): DNA-binding transcriptional activator CdaR

Transcription units:
- cdaR, from promoter cdaRp, start -16 from cdaR, sequence catcatcctttaggcatttgcacaatgccgtacgttacgtacttccttatgctaagccgtGcataacggaggacttatggc; activated by CdaR. Strong evidence, PMID 10762278, 14645248.
